EC 1.14.11.65: [histone H3]-dimethyl-L-lysine(9) demethylase

Reaction catalysed:
- N(6),N(6)-dimethyl-L-lysyl(9)-[histone H3] + 2 2-oxoglutarate + 2 O2 = L-lysyl(9)-[histone H3] + 2 formaldehyde + 2 succinate + 2 CO2
Comments:
- Requires iron(II).
- This entry describes a group of enzymes that demethylate N-methylated Lys-9 residues in the tail of the histone protein H3 (H3K9).
- This lysine residue can exist in three methylation states (mono-, di- and trimethylated), but this group of enzymes only act on the the di- and mono-methylated forms.
- The enzymes are dioxygenases and act by hydroxylating the methyl group, forming an unstable hemiaminal that leaves as formaldehyde, cf. EC 1.14.11.66.
Class: Oxidoreductases (EC 1.-.-.-) > Acting on paired donors, with incorporation or reduction of molecular oxygen. The oxygen incorporated need not be derived from O2 (EC 1.14.-.-) > With 2-oxoglutarate as one donor, and incorporation of one atom each of oxygen into both donors (EC 1.14.11.-)
Rhea reactions: N(6),N(6)-dimethyl-L-lysyl(9)-[histone H3] + 2 2-oxoglutarate + 2 O2 = L-lysyl(9)-[histone H3] + 2 formaldehyde + 2 succinate + 2 CO2 (RHEA:60188)
Cofactors recorded on its proteins: Fe(2+) (19), FAD (3)

Swiss-Prot proteins (22 in 8 organisms):
- Arabidopsis thaliana (Mouse-ear cress): JMJ25 (Q9SSE9), JMJ27 (Q8VYB9)
- Danio rerio (Zebrafish) (Brachydanio rerio): phf8 (P0CH95)
- Drosophila melanogaster (Fruit fly): Kdm3 (Q9VHC5)
- Gallus gallus (Chicken): KDM3A (Q5ZIX8)
- Homo sapiens (Human): HR (O43593), KDM1A (O60341), KDM3A (Q9Y4C1), KDM3B (Q7LBC6), KDM7A (Q6ZMT4), PHF8 (Q9UPP1)
- Mus musculus (Mouse): Hr (Q61645), Kdm1a (Q6ZQ88), Kdm3a (Q6PCM1), Kdm3b (Q6ZPY7), Kdm7a (Q3UWM4), Phf8 (Q80TJ7)
- Rattus norvegicus (Rat): Hr (P97609), Kdm1a (A0A8I6G2K8), Kdm3a (Q63679)
- Xenopus laevis (African clawed frog): kdm3a-a (Q6IRB8), kdm3a-b (Q5HZN1)
